The Synthetic Self-assembly Hydrophobic Aromatic Pore-forming (SSHAP) Family (TC 1.D.106)
============================================================

Transporter Classification Database family. Class 1: Channels/Pores; subclass 1.D: Non-Ribosomally Synthesized Channels.

The Synthetic Self-assembly Y-shaped Aromatic Pore-precursor (SSYAP) Family The SSYAP family resulted from a complex synthesis pathway resulting in the preparation of a Y-shaped hydrophobic aromatic string of residues and chemical moieties that insert into membranes to form pores, therreby killing cancer cells (Du et al. 2018). Self-assembly-directed membrane insertion of the synthetic analogues was observed. An expanded pi-conjugation-based molecular precursor resulted that had extremely high rigidity and a long hydrophobic length that was comparable to the hydrophobic width of a plasma membrane. The originally soluble precursors were transformed into hydrophobic monomers for self-assembly, inserting exclusively into the fluid phase of membranes. Membrane insertion of these rigid synthetic analogues destroyed the selective permeability of the membrane (Du et al. 2018).